MNXR176754: RXN-2802.c

Reaction: acetyl-CoA + 2 H2O = glyoxylate + CoA
Not balanced or not checked.

The same reaction in each source database:
- ModelSEED rxn23808 (RXN-2802.c): 2 H2O + Acetyl-CoA = CoA + Glyoxalate + 5 H+
